Reaction: NADH + H(+) + L-cystine = 2 L-cysteine + NAD(+)
Mass and charge balanced.
Compounds:
- NADH (MNXM10; chebi:57945), C21H27N7O14P2, charge -2, SMILES NC(=O)C1=CN([C@@H]2O[C@H](COP(=O)([O-])OP(=O)([O-])OC[C@H]3O[C@@H](N4C=NC5=C4N=CN=C5N)[C@H](O)[C@@H]3O)[C@@H](O)[C@H]2O)C=CC1
- H(+) (MNXM1; mnx:PROTON), H, charge 1, SMILES [H+]
- L-cystine (MNXM927; chebi:35491), C6H12N2O4S2, charge 0, SMILES [NH3+][C@@H](CSSC[C@H]([NH3+])C(=O)[O-])C(=O)[O-]
- L-cysteine (MNXM738068; chebi:35235), C3H7NO2S, charge 0, SMILES [NH3+][C@@H](CS)C(=O)[O-]
- NAD(+) (MNXM8; chebi:57540), C21H26N7O14P2, charge -1, SMILES NC(=O)C1=CC=C[N+]([C@@H]2O[C@H](COP(=O)([O-])OP(=O)([O-])OC[C@H]3O[C@@H](N4C=NC5=C4N=CN=C5N)[C@H](O)[C@@H]3O)[C@@H](O)[C@H]2O)=C1

The same reaction in each source database:
- BiGG: 2 L-Cysteine + Nicotinamide adenine dinucleotide = H+ + Nicotinamide adenine dinucleotide - reduced + L Cystine C6H12N2O4S2
- KEGG: 2 L-Cysteine + NAD+ <=> L-Cystine + H+ + NADH
- MetaCyc: 2 L-cysteine + NAD+ <= H+ + L-cystine + NADH
- Rhea: 2 L-cysteine + NAD(+) = L-cystine + NADH + H(+)
- ModelSEED: NAD + 2 L-Cysteine = NADH + H+ + L-Cystine
- ModelSEED: NAD + 2 L-Cysteine = NADH + H+ + Cystine
- VMH: h + Nicotinamide adenine dinucleotide - reduced + L-cystine => Nicotinamide adenine dinucleotide + 2 L-cysteine

Names: L-Cysteine:NAD+ Oxidoreductase;; L-cysteine:NAD+ oxidoreductase; NADH:L-cystine oxidoreductase; R00892; NADH-dependent cystine reductase; CYSTINE-REDUCTASE-NADH-RXN.c; NADH2:L-cystine oxidoreductase; cystine reductase; cystine reductase (NADH); cystine reductase (NADH2)
EC numbers: 1.8.1.6 (cystine reductase)
Source identifiers: BiGG HMR_3996, KEGG R00892, MetaCyc CYSTINE-REDUCTASE-NADH-RXN, Rhea 20597, ModelSEED rxn00644, ModelSEED rxn19351, VMH HMR_3996
MetaNetX MNXR106737
